EC 1.3.8.9: very-long-chain acyl-CoA dehydrogenase (BRENDA)
Synonyms: ACADVL, acyl-CoA:(acceptor) 2,3-oxidoreductase, MCAD, very long chain acyl-CoA dehydrogenase, very long-chain acyl-CoA dehydrogenase, very-long-chain acyl-CoA dehydrogenase, VLCAD
KEGG pathways: Fatty acid degradation
MetaCyc pathways: (8E,10E)-dodeca-8,10-dienol biosynthesis; Spodoptera littoralis pheromone biosynthesis

Protein:
- Mus musculus, Homo sapiens, Caenorhabditis elegans [Primassin 2008, Tajima 2008, Li 2010, Kabuyama 2010]
- ACADVL (P49748); Homo sapiens [Zhang 2015, Isackson 2013, Kakimoto 2015, Wang 2019, Hagemeijer 2021]
- Acadvl (P50544); Mus musculus [Cardoso 2013, Wang 2019]

Natural substrates and products:
- acyl-CoA dehydrogenases, ACADs, constitute a family of FAD-dependent flavoproteins that catalyze the alpha,beta-dehydrogenation of thioester substrates; Caenorhabditis elegans [Li 2010]

Substrates and products:
- the enzyme is a cardiolipin-binding protein; Homo sapiens [Zhang 2015]
- acyl-CoA + acceptor -> 2,3-dehydroacyl-CoA + reduced acceptor; Mus musculus [Primassin 2008]
- palmitoyl-CoA + electron-transfer flavoprotein -> (2E)-2-hexadecenoyl-CoA + reduced electron-transfer flavoprotein; Homo sapiens, Mus musculus [Tajima 2008, Zhang 2015, Cardoso 2013, Kakimoto 2015]

Cofactors:
- FAD; Homo sapiens, Caenorhabditis elegans [Tajima 2008, Li 2010, Zhang 2015]

Activators (+):
- SIRT3 deacetylates and SIRT5 desuccinylates K299 which serves to stabilize the essential FAD cofactor in the active site of the enzyme; Homo sapiens [Zhang 2015]

Function:
- malfunction (electron transfer chain supercomplexes SC1-3 are disrupted in mitochondria from VLCAD-deficient mice); Mus musculus [Wang 2019]
- malfunction (phosphorylation of VLCAD at Ser586 is inhibited in myofibroblasts, resulting in a significant loss of enzyme activity coupled with lipid peroxidation.Thus Ser586 represents a critical site for VLCAD activity, whose dysregulation might contribute to the progression of idiopathic pulmonary fibrosis, IPF, a chronic interstitial lung disease, and other oxidative-stress mediated diseases); Homo sapiens [Kabuyama 2010]
- physiological function (VLCAD is a rate-limiting enzyme in fatty acid beta-oxidation and is regulated by phosphorylation at Ser586); Homo sapiens [Kabuyama 2010]
- physiological function (the enzyme is a diet-sensitive source of mitochondrial reactive oxygen species); Mus musculus [Cardoso 2013]
- physiological function (the enzyme is involved in long-chain fatty acid beta-oxidation. It physically interacts with fatty acid beta-oxidation trifunctional protein (TFP), thereby creating a multifunctional energy protein complex. Reducing equivalents from the enzyme (VLCAD) in the form of FAD (FADH2) are transferred, through a series of redox reactions involving electron transfer flavoprotein (ETF) and electron flavoprotein dehydrogenase (ETFDH), to coenzymeQ (QH2) and then into electron transfer chain complex III); Homo sapiens, Mus musculus [Wang 2019]

Localisation:
- mitochondrial membrane; Homo sapiens [Zhang 2015]
- mitochondrion; Mus musculus, Caenorhabditis elegans, Homo sapiens [Primassin 2008, Li 2010, Kabuyama 2010, Cardoso 2013, Kakimoto 2015, Wang 2019]

Source tissue:
- blood; Mus musculus [Primassin 2008]
- heart; Mus musculus [Wang 2019]
- Hep-G2 cell; Homo sapiens [Wang 2019]
- LF2 cell; Homo sapiens [Kabuyama 2010]
- liver; Mus musculus [Primassin 2008, Cardoso 2013]
- lymphocyte; Homo sapiens [Tajima 2008, Hagemeijer 2021]
- myofibroblast; Homo sapiens [Kabuyama 2010]
- skeletal muscle; Mus musculus [Primassin 2008]
- TIG-7 cell; Homo sapiens [Kabuyama 2010]

Post-translational modification:
- phosphoprotein (phosphorylation of Ser586 is essential for VLCAD function); Homo sapiens [Kabuyama 2010]

Variants:
- S586A (naturally occuring mutation leading to phosphorylation of VLCAD at Ser586 is inhibited in myofibroblasts, resulting in a significant loss of enzyme activity coupled with lipid peroxidation. The S586A mutant shows a significant reduction in electron transfer activity); Homo sapiens [Kabuyama 2010]
- T409M (the mutation is associated with partial carnitine palmitoyltransferase II deficiency); Homo sapiens [Isackson 2013]

Subunits:
- tetramer (4 x 45000, about, size-exclusion chromatography coupled with in-line static light-scattering, refractive-index and ultraviolet measurements); Caenorhabditis elegans [Li 2010]

Molecular weight:
- 180000 Da (about, size-exclusion chromatography coupled with in-line static light-scattering, refractive-index and ultraviolet measurements); Caenorhabditis elegans [Li 2010]

Crystal structure:
- purified recombinant cVLCAD, hanging-drop vapour-diffusion method, 0.002 ml of 12 mg/ml protein in 20 mM Tris-HCl pH 8.0, 150 mM NaCl are mixed with 0.002 ml of reservoir solution containing 100 mM Tris-HCl, pH 8.0, 150 mM NaCl, 200 mM magnesium formate and 13% PEG 3350, 16°C, 3 days, X-ray diffraction structure determination and analysis at 1.8-2.6 A resolution, molecular replacement; Caenorhabditis elegans [Li 2010]

Cloning:
- cloning from cDNA library, His8-tagged VLCAD expression in Escherichia coli strain BL21 (DE3); Caenorhabditis elegans [Li 2010]
- expressed in Escherichia coli XL1Blue cells; Homo sapiens [Kakimoto 2015]
- expression of wild-type enzyme and mutant S586A in HEK293 cells; Homo sapiens [Kabuyama 2010]

Purification:
- Ni-NTA agarose resin column chromatography; Homo sapiens [Kakimoto 2015]
- recombinant His8-tagged VLCAD from Escherichia coli strain BL21 (DE3) by nickel affinity chromatography, anion exchange chromatography, and gel filtration; Caenorhabditis elegans [Li 2010]

Application:
- diagnostics (maternal riboflavin deficiency in combination with decreased VLCAD activity can result in false-positive VLCADD neonatal screening results with multiple acyl-CoA dehydrogenase deficiency-like biochemistry); Homo sapiens [Hagemeijer 2021]

Names used:
- ACADVL; Mus musculus, Homo sapiens [Primassin 2008, Isackson 2013]
- acyl-CoA:(acceptor) 2,3-oxidoreductase; Caenorhabditis elegans [Li 2010]
- MCAD; Homo sapiens [Tajima 2008]
- very long chain acyl-CoA dehydrogenase; Homo sapiens, Mus musculus [Kabuyama 2010, Cardoso 2013, Kakimoto 2015]
- very long-chain acyl-CoA dehydrogenase; Mus musculus, Homo sapiens [Primassin 2008, Zhang 2015, Isackson 2013]
- very-long-chain acyl-CoA dehydrogenase; Homo sapiens, Caenorhabditis elegans, Mus musculus [Tajima 2008, Li 2010, Wang 2019]
- VLCAD; Mus musculus, Caenorhabditis elegans, Homo sapiens [Primassin 2008, Li 2010, Kabuyama 2010, Zhang 2015, Isackson 2013, Cardoso 2013, Kakimoto 2015, Wang 2019]
- VLCADD; Homo sapiens [Hagemeijer 2021]

References:
[Primassin 2008] Primassin, S.; Ter Veld, F.; Mayatepek, E.; Spiekerkoetter, U. Carnitine supplementation induces acylcarnitine production in tissues of very long-chain acyl-CoA dehydrogenase-deficient mice, without replenishing low free carnitine (2008), Pediatr. Res., 63, 632-637.
[Tajima 2008] Tajima, G.; Sakura, N.; Shirao, K.; Okada, S.; Tsumura, M.; Nishimura, Y.; Ono, H.; Hasegawa, Y.; Hata, I.; Naito, E.; Yamaguchi, S.; Shigematsu, Y.; Kobayashi, M. Development of a new enzymatic diagnosis method for very-long-chain acyl-CoA dehydrogenase deficiency by detecting 2-hexadecenoyl-CoA production and its application in tandem mass spectrometry-based selective screening and newborn screening in Japan (2008), Pediatr. Res., 64, 667-672.
[Li 2010] Li, Z.; Zhai, Y.; Fang, J.; Zhou, Q.; Geng, Y.; Sun, F. Purification, crystallization and preliminary crystallographic analysis of very-long-chain acyl-CoA dehydrogenase from Caenorhabditis elegans (2010), Acta Crystallogr. Sect. F, 66, 426-430.
[Kabuyama 2010] Kabuyama, Y.; Suzuki, T.; Nakazawa, N.; Yamaki, J.; Homma, M.; Homma, Y. Dysregulation of very long chain acyl-CoA dehydrogenase coupled with lipid peroxidation (2010), Am. J. Physiol. Cell Physiol., 298, C107-C113.
[Zhang 2015] Zhang, Y.; Bharathi, S.S.; Rardin, M.J.; Uppala, R.; Verdin, E.; Gibson, B.W.; Goetzman, E.S. SIRT3 and SIRT5 regulate the enzyme activity and cardiolipin binding of very long-chain acyl-CoA dehydrogenase (2015), PLoS ONE, 10, e0122297.
[Isackson 2013] Isackson, P.; Sutton, K.; Hostetler, K.; Vladutiu, G. Novel mutations in the gene encoding very long-chain acyl-CoA dehydrogenase identified in patients with partial carnitine palmitoyltransferase II deficiency (2013), Muscle Nerve, 47, 224-229.
[Cardoso 2013] Cardoso, A.; Kakimoto, P.; Kowaltowski, A. Diet-sensitive sources of reactive oxygen species in liver mitochondria: role of very long chain acyl-CoA dehydrogenases (2013), PLoS ONE, 8, e77088.
[Kakimoto 2015] Kakimoto, P.A.; Tamaki, F.K.; Cardoso, A.R.; Marana, S.R.; Kowaltowski, A.J. H2O2 release from the very long chain acyl-CoA dehydrogenase (2015), Redox Biol., 4, 375-380.
[Wang 2019] Wang, Y.; Palmfeldt, J.; Gregersen, N.; Makhov, A.M.; Conway, J.F.; Wang, M.; McCalley, S.P.; Basu, S.; Alharbi, H.; St Croix, C.; Calderon, M.J.; Watkins, S.; Vockley, J. Mitochondrial fatty acid oxidation and the electron transport chain comprise a multifunctional mitochondrial protein complex (2019), J. Biol. Chem., 294, 12380-12391 .
[Hagemeijer 2021] Hagemeijer, M.C.; Oussoren, E.; Ruijter, G.J.G.; Onkenhout, W.; Huidekoper, H.H.; Ebberink, M.S.; Waterham, H.R.; Ferdinandusse, S.; de Vries, M.C.; Huigen, M.C.D.G.; Kluijtmans, L.A.J.; Coene, K.L.M.; Blom, H.J. Abnormal VLCADD newborn screening resembling MADD in four neonates with decreased riboflavin levels and VLCAD activity (2021), JIMD Rep., 61, 12-18 .